EC 3.2.1.55, alpha-N-arabinofuranosidase (SABIO-RK enzyme)
Other names: alpha-L-arabinofuranoside arabinofuranohydrolase; arabinosidase; alpha-arabinosidase; alpha-L-arabinosidase; alpha-arabinofuranosidase; olysaccharide alpha-L-arabinofuranosidase; alpha-L-arabinofuranoside hydrolase; L-arabinosidase; alpha-L-arabinanase
Class: Hydrolases > Glycosidases > Hydrolysing O-glycosyl compounds

Reactions measured:
- H2O + alpha-L-Arabinan <-> L-Arabinose + alpha-L-Arabinan
- H2O + 4-Nitrophenyl-alpha-L-arabinofuranoside <-> p-Nitrophenol + alpha-L-Arabinofuranose
- H2O + Arabinoxylan <-> L-Arabinose + Arabinoxylan
- H2O + p-Nitrophenyl-beta-D-xylopyranoside <-> D-Xylose + p-Nitrophenol
- H2O + Arabinobiose <-> 2 L-Arabinose
- H2O + Arabinotriose <-> L-Arabinose + Arabinobiose
- H2O + p-Nitrophenyl-beta-D-xylopyranoside <-> beta-D-Xylose + p-Nitrophenol
- H2O + Xyloglucan <-> n Oligoxyloglucan
- H2O + 4-Nitrophenyl-alpha-L-arabinopyranoside <-> alpha-L-Arabinose + p-Nitrophenol